ABL1 (Homo sapiens): relations recorded in Comparative Toxicogenomics Database
This database curates links between chemicals and genes. Its gene-to-gene pairs are inferred by rule, often only because both genes are linked to the same chemical, so the cited papers may not show a direct effect.

ABL1 catalyses a step that precedes the step catalysed by F2 [PMID 2030746, 33070465, 35288162]; FCER1A [PMID 16849647, 17125826]; GJA1 [PMID 17687502, 33070465]; HDC [PMID 11834241, 16849647]; INS [PMID 33070465]; OAS1 [PMID 15732009, 33070465]; PANX1 [PMID 19213873, 33070465]; SLC22A3 [PMID 16849647, 20562519, 20858707]; SLC29A4 [PMID 16849647, 20858707]; TAC1 [PMID 1707400, 9291295, 16849647]; UCP2 [PMID 16849647, 19846869].
ABL1 changes the state of CRKL [PMID 9053848, 9710592, 10608804, 15039284, 15256422, 15268851 and 22 more]; CSF2 [PMID 9606035, 10051702, 16849647]; CXCL8 [PMID 9609743, 10051702, 16849647, 29452068]; HRH1 [PMID 2419744, 16849647, 32061592]; HRH2 [PMID 8875466, 9681472, 16143415, 16849647, 19215234]; HRH3 [PMID 12706455, 16849647]; HRH4 [PMID 11181941, 16849647]; IL12A [PMID 11752121, 12364868, 16849647]; IL12B [PMID 11752121, 12364868, 16849647]; IL6 [PMID 16849647, 29452068]; LYN [PMID 15039284]; MMP1 [PMID 16849647, 17656145]; MUC5AC [PMID 16849647, 29452068]; PPARG [PMID 17030193, 25368164]; RELA [PMID 9609743, 16849647]; SLC18A2 [PMID 7912402, 16849647].
ABL1 controls consumption of diquat [PMID 33070465]; paraquat [PMID 33070465].
ABL1 controls expression of COL1A1; HDC.
ABL1 controls production of ATP [PMID 33070465]; histamine [PMID 16849647].
ABL1 has its expression controlled by MIR203A [PMID 23968727]; TGFB1 [PMID 30165855]; TP53 [PMID 36634904].
ABL1 has its state changed by ABCC1 [PMID 12018890, 23052202, 24129092, 33070465]; AQP9 [PMID 15336539, 16968895, 19100828, 23563754, 24129092, 25953102 and 1 more]; CSF3 [PMID 22940758, 24129092, 33070465]; SLC2A1 [PMID 17064664, 24129092, 33070465].
ABL1 is affected by 17beta-estradiol [PMID 30165855]; 2-(2-amino-3-methoxyphenyl)chromen-4-one [PMID 17030193]; 2-methylcholine [PMID 21179406]; AICA ribonucleotide [PMID 33070465]; Arsenic Trioxide [PMID 10648417, 14633726, 15894607, 17495969, 20458559, 23883479 and 2 more]; Atropine [PMID 17390078]; CGP 52608 [PMID 28238834]; Copper [PMID 20931265]; Dasatinib [PMID 17020995, 19100678, 19878872]; FR900359 [PMID 37730182]; Glyphosate [PMID 31874349]; Gold [PMID 28433809]; LY294002 [PMID 16849647]; Mercury [PMID 19937285]; N(alpha)-methyl-L-tryptophan [PMID 31054353]; N,N,N',N'-tetrakis(2-pyridylmethyl)ethylenediamine [PMID 12756304]; N,N-dimethylsphingosine [PMID 21195056]; Nor-9-carboxy-delta9-THC [PMID 30521419]; Resveratrol [PMID 22397755]; Vanadium [PMID 19000753]; Zinc deficiency [PMID 16636310]; acetaldehyde [PMID 17030193]; aldehyde [PMID 25014914]; all-trans-retinoic acid [PMID 15894607]; alvocidib [PMID 15039284].
ABL1 is affected by amiodarone [PMID 19774075]; belinostat [PMID 19606018]; benzamide [PMID 17376680]; benzo[a]pyrene [PMID 27901495]; benzo[a]pyrene diol epoxide I [PMID 19150397]; bisphenol A [PMID 31601247]; bortezomib [PMID 15039284, 17495969, 21195056]; bosutinib [PMID 17114238]; butanal [PMID 26079696]; caffeine [PMID 35688186]; calcitriol [PMID 21592394]; capsaicin [PMID 19502594]; chloroquine [PMID 33070465]; cilostazol [PMID 35920412]; cisplatin [PMID 21214929, 21791302, 27392435]; coumarin [PMID 35688186]; curcumin [PMID 33617879]; dicrotophos [PMID 28302478]; doxorubicin [PMID 21214929]; fulvestrant [PMID 31601247]; gallic acid [PMID 22245431]; hydrogen peroxide [PMID 17030193, 21179406]; imatinib methanesulfonate [PMID 12446442, 15329907, 16849647, 17030193, 19366808, 19878872 and 4 more]; mangiferin [PMID 15498116]; meloxicam [PMID 35920412].
ABL1 is affected by metformin [PMID 29309887]; myristicin [PMID 24792648]; nilotinib [PMID 16849647, 19878872, 23883479]; paclitaxel [PMID 29309887]; panobinostat [PMID 21791302]; paracetamol [PMID 29067470]; paraquat [PMID 18836921]; parathion [PMID 17390078]; platycodin D [PMID 29552859]; poly(ethylene imine) [PMID 28433809]; ponatinib [PMID 19878872, 20513156, 21482694, 21561767, 21908430, 22781593 and 1 more]; psoralen; purmorphamine [PMID 22397755]; pyrethrins [PMID 35321623]; quercetin [PMID 19207037]; rottlerin [PMID 17030193]; sodium arsenite [PMID 12016162]; sorafenib [PMID 19366808]; testosterone [PMID 21592394]; tetrachloromethane [PMID 17030193]; thiosemicarbazone [PMID 20931265]; trichostatin A [PMID 19606018, 23770000]; valproic acid [PMID 25979313]; vorinostat [PMID 12446442, 17020995, 18829489].
ABL1 is in a complex with BCR; BECN1; RORA; XPO1; YWHAQ.